MNXR168556: reaction in the MetaNetX namespace

Reaction: a 1,2-diacyl-sn-glycero-3-phospho-L-serine (MNXM1108038) + H2O (WATER) = a fatty acid (MNXM1371144) + a 1-acyl-sn-glycero-3-phospho-L-serine (MNXM733045)
Not balanced or not checked.
Compounds:
- a 1,2-diacyl-sn-glycero-3-phospho-L-serine (MNXM1108038; chebi:57262), C8H11NO10P*2, charge -1, SMILES [*]C(=O)OC[C@H](COP(=O)([O-])OC[C@H]([NH3+])C(=O)[O-])OC([*])=O
- H2O (WATER; mnx:WATER), H2O, charge 0, SMILES [H]O[H]
- a fatty acid (MNXM1371144; chebi:28868), CO2*, charge -1, SMILES [*]C(=O)[O-]
- a 1-acyl-sn-glycero-3-phospho-L-serine (MNXM733045; chebi:64379), C7H12NO9P*, charge -1, SMILES [*]C(=O)OC[C@@H](O)COP(=O)([O-])OC[C@H]([NH3+])C(=O)[O-]

The same reaction in each source database:
- Rhea 44672: a 1,2-diacyl-sn-glycero-3-phospho-L-serine + H2O = a 1-acyl-sn-glycero-3-phospho-L-serine + a fatty acid + H(+)
